Tetrahydrofolate biosynthesis in Plasmodium chabaudi

Class: Cofactor biosynthesis

Sub-pathway: 5,6,7,8-tetrahydrofolate from 7,8-dihydrofolate
Step 1 of 1: Bifunctional dihydrofolate reductase-thymidylate synthase, UniProt P20712, EC 1.5.1.3, 2.1.1.45
  (6S)-5,6,7,8-tetrahydrofolate + NADP(+) = 7,8-dihydrofolate + NADPH + H(+) [RHEA:15009]
  dUMP + (6R)-5,10-methylene-5,6,7,8-tetrahydrofolate = 7,8-dihydrofolate + dTMP [RHEA:12104]
  Function: Bifunctional enzyme. Involved in de novo dTMP biosynthesis. Key enzyme in folate metabolism. Catalyzes an essential reaction for de novo glycine and purine synthesis, DNA precursor synthesis, and for the conversion of dUMP to dTMP (By similarity).
